# Fluconazole
KEGG compound C07002

Properties:
- Formula: C13H12F2N6O
- Exact mass: 306.1041
- Mol weight: 306.27

Classification:
- Prodrugs [br08324.html]

Comment:
- Same as: D00322

Cross-references:
- CAS: 86386-73-4
- PubChem: 9215
- PDB-CCD: TPF[PDBj]
